Relations of Homo sapiens ALDH6A1 in PathBank, through Pathway Commons
Pathway Commons derived these pairs by rule from the database's reactions. Any PMIDs belong to those reactions, and may not test the pair.

ALDH6A1 catalyses a step that follows the step catalysed by AANAT [PMID 1527093, 10722724, 10947204, 13084583]; AGPAT1 [PMID 838734, 1527093, 10947204]; ALAS1 [PMID 1527093, 1939222, 2095458, 2263504, 6418146, 10947204 and 1 more]; ALDH4A1; AWAT1 [PMID 1527093, 10947204]; BST1; CPT2 [PMID 1527093, 1528846, 6418146, 10947204]; CRAT [PMID 1527093, 3759988, 6418146, 10947204, 11257506, 12526798]; CS [PMID 1527093, 6418146, 6824331, 9792662, 9809442, 9933076 and 5 more]; DBH; DGAT1 [PMID 1527093, 10947204]; ENPP1 [PMID 1121274, 1527093, 1679347, 3194209, 6378901, 6418146 and 2 more]; FASN [PMID 1527093, 7567999, 10947204]; GCAT [PMID 1527093, 2263504, 6418146, 10712613, 10947204]; GLYAT [PMID 657530, 931988, 1527093, 3705620, 3707752, 6418146 and 5 more]; GPAM [PMID 1527093, 10947204]; HADH; HADHA [PMID 1527093, 10947204, 19737925]; HADHB [PMID 1527093, 6418146, 7649996, 7775433, 7923814, 9469587 and 10 more]; HSD17B10; MDH2; NAT2 [PMID 1527093, 10947204]; NMNAT3; PPT1; SUCLG1 [PMID 1527093, 6418146, 9765290, 9765291, 10727444, 10947204 and 6 more].
ALDH6A1 catalyses a step that follows the step catalysed by SUCLG2 [PMID 1527093, 6418146, 9765290, 9765291, 10727444, 10947204 and 5 more].
ALDH6A1 catalyses a step that precedes the step catalysed by ACAA2 [PMID 1527093, 3597357, 4062874, 6418146, 7649996, 7775433 and 12 more]; CAD [PMID 19472, 10947204]; CPS1 [PMID 6249820, 7248316, 10947204]; CRAT [PMID 1527093, 3759988, 6418146, 10947204, 11257506, 12526798]; CS [PMID 1527093, 6418146, 9933076, 10947204, 16006620]; GCAT [PMID 1527093, 6418146, 10712613, 10947204]; HADH; HADHA; HADHB [PMID 1527093, 3597357, 4062874, 6418146, 7649996, 7775433 and 12 more]; HSD17B10; MDH2; PC; SLC4A1; SLC4A4.